Reaction catalysed:
- 2,3-dihydroxybenzoate + O2 = 2-hydroxy-3-(3-oxoprop-1-enyl)but-2-enedioate + H(+)
Rhea reactions: 2,3-dihydroxybenzoate + O2 = 2-hydroxy-3-(3-oxoprop-1-enyl)but-2-enedioate + H(+) (RHEA:18477)
Cofactors recorded on its proteins: Fe(2+) (1)
Pathways recorded on its proteins:
- Aromatic compound metabolism (1)

Swiss-Prot proteins (1 in 1 organisms):
- Pseudomonas reinekei: dhbA (I6X9J4)

This is EC 1.13.11.14, 2,3-dihydroxybenzoate 3,4-dioxygenase.
Other names: 2,3-dihydroxybenzoic oxygenase; o-pyrocatechuate oxygenase
Class: Oxidoreductases (EC 1.-.-.-) > Acting on single donors with incorporation of molecular oxygen (oxygenases). The oxygen incorporated need not be derived from O2 (EC 1.13.-.-) > With incorporation of two atoms of oxygen (EC 1.13.11.-)
